ACADL: pathway-derived functional interactions
Reactome functional interaction network. Organism: Homo sapiens.

ACADL is functionally linked, without direction, to [same reaction] HADHA, HADHB.